Guanine nucleotide-binding protein G(I)/G(S)/G(O) subunit gamma-7 (gene GNG7, UniProt O60262, HMDBP08411, locus 19p13.3)

Organism: Homo sapiens
Location: Cell membrane; Lipid-anchor; Cytoplasmic side (Potential)
General function: Involved in signal transducer activity
Specific function: Guanine nucleotide-binding proteins (G proteins) are involved as a modulator or transducer in various transmembrane signaling systems. The beta and gamma chains are required for the GTPase activity, for replacement of GDP by GTP, and for G protein- effector interaction. Plays a role in the regulation of adenylyl cyclase signaling in certain regions of the brain. Plays a role in the formation or stabilzation of a G protein heterotrimer (G(olf) subunit alpha-beta-gamma-7) that is required for adenylyl cyclase activity in the striatum
Domains: G-gamma (PF00631)

Associated metabolites:
Guanosine triphosphate; Guanosine diphosphate; Guanosine monophosphate

Gene Ontology:
Component: heterotrimeric g-protein complex; extrinsic to plasma membrane; cell part; extrinsic to membrane; membrane part
Function: signal transducer activity; molecular transducer activity
Process: signaling; signaling pathway; cell surface receptor linked signaling pathway; g-protein coupled receptor protein signaling pathway

References:
PMID 14702039, PMID 15489334, PMID 15057824, PMID 9600093, PMID 18219292